Organism: Homo sapiens
Location: Cell membrane; Single-pass type I membrane protein; Cell junction; desmosome
General function: Involved in calcium ion binding
Specific function: Component of intercellular desmosome junctions. Involved in the interaction of plaque proteins and intermediate filaments mediating cell-cell adhesion. May contribute to epidermal cell positioning (stratification) by mediating differential adhesiveness between cells that express different isoforms
Domains: Cadherin (PF00028), Cadherin_C (PF01049), Cadherin_pro (PF08758)

Associated metabolites
Calcium

Gene Ontology
Component: cell part; membrane; membrane part; intrinsic to membrane; integral to membrane; plasma membrane
Function: ion binding; cation binding; metal ion binding; binding; calcium ion binding
Process: cellular process; cell adhesion; cell-cell adhesion; homophilic cell adhesion

References
PMID 15951569, PMID 16177791, PMID 11027496, PMID 7929347, PMID 7665906, PMID 19765682

Protein: Desmocollin-3 (gene DSC3, UniProt Q14574, HMDBP07657, locus 18q12.1); also called Cadherin family member 3, Desmocollin-4, HT-CP